THOR
Organism: Homo sapiens
Type: Gene Ontology causal activity model
Gene products: URS0000A765A8_9606, URS0002A35FEB_9606

Activities:
1. ribonucleoprotein complex binding, enabled by URS0000A765A8_9606 [physical interaction: PMID 29245011]
   occurs in: nucleus [PMID  29245011]
   part of: positive regulation of insulin-like growth factor receptor signaling pathway (part of mRNA stabilization (part of positive regulation of cell population proliferation)) [PMID 29245011]
   directly positively regulates (+) step 2 (URS0002A35FEB_9606 sequence-specific mRNA binding) [physical interaction: PMID  29245011]
2. sequence-specific mRNA binding, enabled by URS0002A35FEB_9606 [physical interaction: PMID 29245011]
   occurs in: cytosol [PMID 29245011]
   part of: positive regulation of cell population proliferation [PMID 29245011]